Pathway: Biosynthesis of secondary metabolites (part 23 of 29)
KEGG reference pathway map01110

Further reactions:
Protodeoxyviolaceinic acid <=> Protoviolaceinic acid. Reaction R11158: Protodeoxyviolaceinic acid + NADH + H+ + Oxygen <=> Protoviolaceinic acid + NAD+ + H2O [EC 1.14.13.217]. Catalysed by protodeoxyviolaceinate monooxygenase (vioD, K20089).
Protoviolaceinic acid <=> Violaceinic acid. Reaction R11373: Protoviolaceinic acid + Oxygen + NADH + H+ <=> Violaceinic acid + NAD+ + H2O [EC 1.14.13.224]. Catalysed by violacein synthase (vioC, K20090).
(S)-N-Methylcoclaurine <=> Berbamunine. Reaction R04694: (S)-N-Methylcoclaurine + (R)-N-Methylcoclaurine + [Reduced NADPH---hemoprotein reductase] + Oxygen <=> Berbamunine + [Oxidized NADPH---hemoprotein reductase] + 2 H2O [EC 1.14.19.66]. Catalysed by berbamunine synthase (CYP80A1, K13387).
Daidzein <=> 2'-Hydroxydaidzein. Reaction R06606: Daidzein + [Reduced NADPH---hemoprotein reductase] + Oxygen <=> 2'-Hydroxydaidzein + [Oxidized NADPH---hemoprotein reductase] + H2O [EC 1.14.14.90]. Catalysed by isoflavone/4'-methoxyisoflavone 2'-hydroxylase (CYP81E, K13260).
Daidzein <=> Isoformononetin. Reaction R07724: Daidzein + S-Adenosyl-L-methionine <=> Isoformononetin + S-Adenosyl-L-homocysteine [EC 2.1.1.150]. Catalysed by isoflavone-7-O-methyltransferase (K13262).
Reaction R07725: Daidzein <=> Anhydroglycinol.
Reaction R07726: Anhydroglycinol <=> Coumestrol.
Formononetin <=> Calycosin. Reaction R03006: Formononetin + [Reduced NADPH---hemoprotein reductase] + Oxygen <=> Calycosin + [Oxidized NADPH---hemoprotein reductase] + H2O [EC 1.14.14.88]. Catalysed by isoflavone 3'-hydroxylase (CYP81E9, K22932).
Reaction R07744: Calycosin <=> Rotenone.
Calycosin <=> Pseudobaptigenin. Reaction R07745: Calycosin + [Reduced NADPH---hemoprotein reductase] + Oxygen <=> Pseudobaptigenin + [Oxidized NADPH---hemoprotein reductase] + 2 H2O [EC 1.14.19.63]. Enzyme: 1.14.21.9 Transferred to.
Pseudobaptigenin <=> 2',7-Dihydroxy-4',5'-methylenedioxyisoflavone. Reaction R07746: Pseudobaptigenin + [Reduced NADPH---hemoprotein reductase] + Oxygen <=> 2',7-Dihydroxy-4',5'-methylenedioxyisoflavone + [Oxidized NADPH---hemoprotein reductase] + H2O [EC 1.14.14.90]. Catalysed by isoflavone/4'-methoxyisoflavone 2'-hydroxylase (CYP81E, K13260).
2',7-Dihydroxy-4',5'-methylenedioxyisoflavone <=> (+)-Sophorol. Reaction R07747: 2',7-Dihydroxy-4',5'-methylenedioxyisoflavone + NADPH + H+ <=> (+)-Sophorol + NADP+ [EC 1.3.1.45]. Catalysed by 2'-hydroxyisoflavone reductase (IFR, K05281).
Links (+)-Sophorol and (+)-Maackiain. Reaction R07748: (+)-Sophorol + NADPH + H+ <=> (+)-Maackiain + NADP+ + H2O.
Reaction R07749: (+)-Maackiain <=> (+)-6a-Hydroxymaackiain.
(+)-6a-Hydroxymaackiain <=> Pisatin. Reaction R07750: (+)-6a-Hydroxymaackiain + S-Adenosyl-L-methionine <=> Pisatin + S-Adenosyl-L-homocysteine [EC 2.1.1.270]. Catalysed by (+)-6a-hydroxymaackiain 3-O-methyltransferase (HMM, K21513).
Reaction R07735: 2'-Hydroxyformononetin <=> 7-Hydroxy-2',4',5'-trimethoxyisoflavone.
Reaction R07736: 7-Hydroxy-2',4',5'-trimethoxyisoflavone <=> 9-Demethylmunduserone.
Medicarpin <=> (-)-Vestitol. Reaction R07739: Medicarpin + NADPH + H+ <=> (-)-Vestitol + NADP+ [EC 1.23.1.-]. Catalysed by pterocarpan reductase (PTR, K13266).
Medicarpin <=> (-)-Medicocarpin. Reaction R07740: Medicarpin + UDP-glucose <=> (-)-Medicocarpin + UDP [EC 2.4.1.170]. Catalysed by isoflavone 7-O-glucosyltransferase (IF7GT, K13263).
gamma-Carotene <=> Chlorobactene. Reaction R07541: gamma-Carotene + 2 Acceptor <=> Chlorobactene + 2 Reduced acceptor [EC 1.3.99.39]. Catalysed by carotenoid phi-ring synthase / carotenoid chi-ring synthase (crtU, cruE, K09879).
Chlorobactene <=> Hydroxychlorobactene. Reaction R07543: Chlorobactene + H2O <=> Hydroxychlorobactene [EC 4.2.1.131]. Catalysed by carotenoid 1,2-hydratase (crtC, K09844).
Reaction R07544: Hydroxychlorobactene <=> Hydroxychlorobactene glucoside. Catalysed by chlorobactene glucosyltransferase (cruC, K14597).
Reaction R07545: Hydroxychlorobactene glucoside <=> Hydroxychlorobactene glucoside ester. Catalysed by chlorobactene lauroyltransferase (cruD, K14598).
Reaction R07555: gamma-Carotene <=> (2'S)-Deoxymyxol 2'-alpha-L-fucoside.
Reaction R07556: (2'S)-Deoxymyxol 2'-alpha-L-fucoside <=> (3R,2'S)-Myxol 2'-alpha-L-fucoside [EC 1.14.13.-]. Catalysed by beta-carotene hydroxylase (crtR, K02294).
(3R,2'S)-Myxol 2'-alpha-L-fucoside <=> (3S,2'S)-4-Ketomyxol 2'-alpha-L-fucoside. Reaction R07557: (3R,2'S)-Myxol 2'-alpha-L-fucoside + 2 Reduced acceptor + 2 Oxygen <=> (3S,2'S)-4-Ketomyxol 2'-alpha-L-fucoside + 2 Acceptor + 3 H2O [EC 1.14.99.64]. Catalysed by beta-carotene/zeaxanthin 4-ketolase (crtW, BKT, K09836).
Reaction R07546: 1'-Hydroxy-gamma-carotene <=> 1'-Hydroxy-gamma-carotene glucoside. Catalysed by chlorobactene glucosyltransferase (cruC, K14597).
Reaction R07547: 1'-Hydroxy-gamma-carotene glucoside <=> 1'-Hydroxy-gamma-carotene glucoside ester. Catalysed by chlorobactene lauroyltransferase (cruD, K14598).
Reaction R06951: 9-cis-Violaxanthin <=> 9'-cis-Neoxanthin [EC 5.3.99.9]. Catalysed by neoxanthin synthase (NSY, K14594).
Abscisate <=> 8'-Hydroxyabscisate. Reaction R07202: Abscisate + [Reduced NADPH---hemoprotein reductase] + Oxygen <=> 8'-Hydroxyabscisate + [Oxidized NADPH---hemoprotein reductase] + H2O [EC 1.14.14.137]. Catalysed by (+)-abscisic acid 8'-hydroxylase (CYP707A, K09843).
Abscisate <=> Abscisic acid glucose ester. Reaction R07575: Abscisate + UDP-glucose <=> Abscisic acid glucose ester + UDP [EC 2.4.1.263]. Catalysed by abscisate beta-glucosyltransferase (AOG, K14595).
Abscisate <=> Abscisic acid glucose ester. Reaction R09723: Abscisic acid glucose ester + H2O <=> D-Glucose + Abscisate [EC 3.2.1.175]. Catalysed by beta-D-glucopyranosyl abscisate beta-glucosidase (BG1, K15748).
dTDP-glucose <=> dTDP-D-glucuronate. Reaction R11471: dTDP-glucose + 2 NAD+ + H2O <=> dTDP-D-glucuronate + 2 NADH + 2 H+ [EC 1.1.1.-]. Catalysed by dTDP-alpha-D-glucose dehydrogenase (calS8, atmS8, K21331).
dTDP-D-glucuronate <=> dTDP-4-oxo-alpha-D-xylose. Reaction R11472: dTDP-D-glucuronate + NAD+ <=> dTDP-4-oxo-alpha-D-xylose + CO2 + NADH + H+ [EC 1.1.1.-]. Catalysed by dTDP-alpha-D-glucuronic acid decarboxylase (calS9, atmS9, K21332).
Reaction R11466: dTDP-4-oxo-alpha-D-xylose <=> dTDP-3-methyl-4-oxo-alpha-D-ribopyranose [EC 2.1.1.-]. Catalysed by C-methyltransferase (mdpA4, K21336).
Reaction R11467: dTDP-3-methyl-4-oxo-alpha-D-ribopyranose <=> dTDP-madurosamine. Catalysed by aminotransferase (mdpA5, K21337).
dTDP-4-oxo-alpha-D-xylose <=> dTDP-4-oxo-2-deoxy-alpha-D-pentos-2-ene. Reaction R11473: dTDP-4-oxo-alpha-D-xylose <=> dTDP-4-oxo-2-deoxy-alpha-D-pentos-2-ene + H2O [EC 4.2.1.-]. Catalysed by dTDP-4-oxo-alpha-D-xylose 2,3-dehydratase (calS14, atmS14, K21333).
dTDP-4-oxo-2-deoxy-alpha-D-pentos-2-ene <=> dTDP-4-oxo-2-deoxy-beta-L-xylose. Reaction R11474: dTDP-4-oxo-2-deoxy-alpha-D-pentos-2-ene + NADPH + H+ <=> dTDP-4-oxo-2-deoxy-beta-L-xylose + NADP+ [EC 1.1.1.-]. Catalysed by NDP-hexose C3-ketoreductase / dTDP-4-oxo-2-deoxy-alpha-D-pentos-2-ene 2,3-reductase (eryBII, tylCII, K13315).
dTDP-L-rhamnose <=> dTDP-4-oxo-6-deoxy-D-glucose. Reaction R08935: dTDP-L-rhamnose + NADP+ <=> dTDP-4-oxo-6-deoxy-D-glucose + NADPH + H+ [EC 1.1.1.-]. Catalysed by 3,5-epimerase/4-reductase (UER1, K12451).
dTDP-L-rhamnose <=> dTDP-3-O-methyl-beta-L-rhamnose. Reaction R11469: S-Adenosyl-L-methionine + dTDP-L-rhamnose <=> S-Adenosyl-L-homocysteine + dTDP-3-O-methyl-beta-L-rhamnose [EC 2.1.1.-]. Catalysed by dTDP-rhamnose C3-O-methyltransferase (calS11, K21325).
Geranyl diphosphate <=> (-)-endo-Fenchol. Reaction R02004: Geranyl diphosphate + H2O <=> (-)-endo-Fenchol + Diphosphate [EC 4.2.3.10]. Catalysed by (-)-endo-fenchol synthase (K15097).
Geranyl diphosphate <=> Sabinene hydrate. Reaction R02006: Geranyl diphosphate + H2O <=> Sabinene hydrate + Diphosphate [EC 4.2.3.11]. Enzyme: 4.6.1.10 Transferred to.
Geranyl diphosphate <=> Myrcene. Reaction R02009: Geranyl diphosphate <=> Myrcene + Diphosphate [EC 4.2.3.15]. Catalysed by myrcene/ocimene synthase (K12467); (-)-camphene/tricyclene/(4S)-limonene/myrcene synthase (TPS3, K21925).
Myrcene <=> (R)-Ipsdienol. Reaction R11055: Myrcene + [Reduced NADPH---hemoprotein reductase] + Oxygen <=> (R)-Ipsdienol + [Oxidized NADPH---hemoprotein reductase] + H2O [EC 1.14.14.31]. Catalysed by ipsdienol synthase (CYP9T2_3, K21069).
(R)-Ipsdienol <=> Ipsdienone. Reaction R10918: (R)-Ipsdienol + NAD+ <=> Ipsdienone + NADH + H+ [EC 1.1.1.386]. Catalysed by ipsdienol dehydrogenase (IDOLDH, K20142).
(R)-Ipsdienol <=> Ipsdienone. Reaction R10919: (R)-Ipsdienol + NADP+ <=> Ipsdienone + NADPH + H+ [EC 1.1.1.386]. Catalysed by ipsdienol dehydrogenase (IDOLDH, K20142).
Geranyl diphosphate <=> (S)-Limonene. Reaction R02013: Geranyl diphosphate <=> (S)-Limonene + Diphosphate [EC 4.2.3.16]. Catalysed by (4S)-limonene synthase (K15088); (-)-camphene/tricyclene/(4S)-limonene/myrcene synthase (TPS3, K21925); (+)-alpha-terpineol/(4S)-limonene synthase (TPS1, K21926).
(S)-Limonene <=> (-)-trans-Isopiperitenol. Reaction R02469: (S)-Limonene + [Reduced NADPH---hemoprotein reductase] + Oxygen <=> (-)-trans-Isopiperitenol + [Oxidized NADPH---hemoprotein reductase] + H2O [EC 1.14.14.99]. Catalysed by (S)-limonene 3-monooxygenase (CYP71D13_15_95, K15089).
(-)-trans-Isopiperitenol <=> (-)-Isopiperitenone. Reaction R03261: (-)-trans-Isopiperitenol + NAD+ <=> (-)-Isopiperitenone + NADH + H+ [EC 1.1.1.223]. Catalysed by isopiperitenol dehydrogenase (K15090).
(-)-Isopiperitenone <=> (+)-cis-Isopulegone. Reaction R06417: (-)-Isopiperitenone + NADPH + H+ <=> (+)-cis-Isopulegone + NADP+ [EC 1.3.1.82]. Catalysed by (-)-isopiperitenone reductase (K15091).
Reaction R06418: (+)-cis-Isopulegone <=> Pulegone.
Pulegone <=> (-)-Menthone. Reaction R06419: Pulegone + NADPH + H+ <=> (-)-Menthone + NADP+ [EC 1.3.1.81]. Catalysed by (+)-pulegone reductase (K15092).
(-)-Menthone <=> (4R,7S)-7-Isopropyl-4-methyloxepan-2-one. Reaction R08925: (-)-Menthone + NADPH + H+ + Oxygen <=> (4R,7S)-7-Isopropyl-4-methyloxepan-2-one + NADP+ + H2O [EC 1.14.13.105]. Enzyme: monocyclic monoterpene ketone monooxygenase.
Pulegone <=> (+)-Isomenthone. Reaction R06420: Pulegone + NADPH + H+ <=> (+)-Isomenthone + NADP+ [EC 1.3.1.81]. Catalysed by (+)-pulegone reductase (K15092).
Pulegone <=> (+)-Menthofuran. Reaction R08923: Pulegone + [Reduced NADPH---hemoprotein reductase] + Oxygen <=> (+)-Menthofuran + [Oxidized NADPH---hemoprotein reductase] + 2 H2O [EC 1.14.14.143, 1.14.13.104]. Catalysed by (+)-menthofuran synthase (K15093).
(S)-Limonene <=> (-)-Perillyl alcohol. Reaction R02470: (S)-Limonene + [Reduced NADPH---hemoprotein reductase] + Oxygen <=> (-)-Perillyl alcohol + [Oxidized NADPH---hemoprotein reductase] + H2O [EC 1.14.14.52]. Catalysed by (S)-limonene 7-monooxygenase (K07382).
Geranyl diphosphate <=> (-)-alpha-Pinene. Reaction R05765: Geranyl diphosphate <=> (-)-alpha-Pinene + Diphosphate [EC 4.2.3.119]. Catalysed by (-)-alpha/(-)-beta-pinene synthase (AG3, K07384).
Geranyl diphosphate <=> (-)-beta-Pinene. Reaction R05766: Geranyl diphosphate <=> (-)-beta-Pinene + Diphosphate [EC 4.2.3.120]. Catalysed by (-)-alpha/(-)-beta-pinene synthase (AG3, K07384); (-)-beta-pinene synthase (QH6, K22050).
Geranyl diphosphate <=> (R)-Limonene. Reaction R06120: Geranyl diphosphate <=> (R)-Limonene + Diphosphate [EC 4.2.3.20]. Catalysed by (R)-limonene synthase (K15096).
Geranyl diphosphate <=> (-)-alpha-Terpineol. Reaction R06421: Geranyl diphosphate + H2O <=> (-)-alpha-Terpineol + Diphosphate [EC 4.2.3.108, 4.2.3.111]. Catalysed by 1,8-cineole synthase (TPS-Cin, K07385); (-)-alpha-terpineol synthase (K18108).
Reaction R06422: (-)-alpha-Terpineol <=> 1,8-Cineole [EC 4.2.3.108]. Catalysed by 1,8-cineole synthase (TPS-Cin, K07385).
1,8-Cineole <=> 6-endo-Hydroxycineole. Reaction R08784: 1,8-Cineole + Reduced flavodoxin + Oxygen <=> 6-endo-Hydroxycineole + Oxidized flavodoxin + H2O [EC 1.14.14.133, 1.14.13.156]. Catalysed by 1,8-cineole 2-endo-monooxygenase (P450cin, CYP176A1, K21120).
6-endo-Hydroxycineole <=> 6-Oxocineole. Reaction R02994: 6-endo-Hydroxycineole + NAD+ <=> 6-Oxocineole + NADH + H+ [EC 1.1.1.241]. Enzyme: 6-endo-hydroxycineole dehydrogenase.
6-Oxocineole <=> 1,6,6-Trimethyl-2,7-dioxabicyclo[3.2.2]nonan-3-one. Reaction R02995: 6-Oxocineole + Oxygen + NADPH + H+ <=> 1,6,6-Trimethyl-2,7-dioxabicyclo[3.2.2]nonan-3-one + NADP+ + H2O [EC 1.14.13.51]. Enzyme: 6-oxocineole dehydrogenase.
Reaction R04578: 1,6,6-Trimethyl-2,7-dioxabicyclo[3.2.2]nonan-3-one <=> 4,5-Dihydro-5,5-dimethyl-4-(3-oxobutyl)furan-2(3H)-one. Non-enzymatic.
Geranyl diphosphate <=> (+)-Linalool. Reaction R07631: Geranyl diphosphate + H2O <=> (+)-Linalool + Diphosphate [EC 4.2.3.25]. Catalysed by (3S)-linalool synthase (TPS14, K15086); S-linalool synthase (LIS, K22049).
(+)-Linalool <=> Myrcene. Reaction R09702: (+)-Linalool <=> Myrcene + H2O [EC 4.2.1.127]. Enzyme: linalool dehydratase.
(+)-Linalool <=> (6E)-8-Hydroxylinalool. Reaction R09922: (+)-Linalool + [Reduced NADPH---hemoprotein reductase] + Oxygen <=> (6E)-8-Hydroxylinalool + [Oxidized NADPH---hemoprotein reductase] + H2O [EC 1.14.14.84]. Catalysed by linalool 8-monooxygenase (linC, CYP111A, K05525); (E)-8-carboxylinalool synthase (CYP76F14, K23810).
(6E)-8-Hydroxylinalool <=> (6E)-8-Oxolinalool. Reaction R09924: (6E)-8-Hydroxylinalool + [Reduced NADPH---hemoprotein reductase] + Oxygen <=> (6E)-8-Oxolinalool + [Oxidized NADPH---hemoprotein reductase] + 2 H2O [EC 1.14.14.84]. Catalysed by linalool 8-monooxygenase (linC, CYP111A, K05525); (E)-8-carboxylinalool synthase (CYP76F14, K23810).
Geranyl diphosphate <=> (-)-Linalool. Reaction R07632: Geranyl diphosphate + H2O <=> (-)-Linalool + Diphosphate [EC 4.2.3.26]. Catalysed by (3R)-linalool synthase (K15087).
(-)-Linalool <=> (6E)-8-Hydroxylinalool. Reaction R09923: (-)-Linalool + [Reduced NADPH---hemoprotein reductase] + Oxygen <=> (6E)-8-Hydroxylinalool + [Oxidized NADPH---hemoprotein reductase] + H2O [EC 1.14.14.84]. Catalysed by linalool 8-monooxygenase (linC, CYP111A, K05525); (E)-8-carboxylinalool synthase (CYP76F14, K23810).
Reaction R08394: Geranyl diphosphate <=> cis-Citral.
Links Geranyl diphosphate and Car-3-ene. Reaction R08395: Geranyl diphosphate <=> Car-3-ene + Diphosphate.
Geranyl diphosphate <=> Geraniol. Reaction R08396: Geranyl diphosphate + H2O <=> Geraniol + Diphosphate [EC 3.1.7.11, 3.1.7.3]. Catalysed by geranyl diphosphate diphosphatase (GES, K20979).
Reaction R08501: Geraniol <=> beta-Skytanthine.
Reaction R08502: Geraniol <=> Actinidine.
Geraniol <=> (6E)-8-Hydroxygeraniol. Reaction R08785: Geraniol + [Reduced NADPH---hemoprotein reductase] + Oxygen <=> (6E)-8-Hydroxygeraniol + [Oxidized NADPH---hemoprotein reductase] + H2O [EC 1.14.14.83]. Catalysed by geraniol 8-hydroxylase (CYP76B6, G10H, K15099).
(6E)-8-Hydroxygeraniol <=> (6E)-8-Oxogeranial. Reaction R08499: (6E)-8-Hydroxygeraniol + 2 NADP+ <=> (6E)-8-Oxogeranial + 2 NADPH + 2 H+ [EC 1.1.1.324]. Catalysed by 8-hydroxygeraniol dehydrogenase (K23232).
(6E)-8-Oxogeranial <=> (S)-8-Oxocitronellyl enol. Reaction R12517: (6E)-8-Oxogeranial + NADH + H+ <=> (S)-8-Oxocitronellyl enol + NAD+ [EC 1.3.1.122]. Catalysed by (S)-8-oxocitronellyl enol synthase (CrISY, K20144).
Reaction R12520: (S)-8-Oxocitronellyl enol <=> cis-trans-Nepetalactol [EC 5.5.1.34]. Catalysed by (+)-cis,trans-nepetalactol synthase (NEPS2, K23862); nepetalactol dehydrogenase / (+)-cis,trans-nepetalactol synthase (NEPS1, K23990).
cis-trans-Nepetalactol <=> 7-Deoxyloganetic alcohol. Reaction R12231: cis-trans-Nepetalactol + [Reduced NADPH---hemoprotein reductase] + Oxygen <=> 7-Deoxyloganetic alcohol + [Oxidized NADPH---hemoprotein reductase] + H2O [EC 1.14.14.161]. Catalysed by nepetalactol monooxygenase (CYP76A26, K20618).
7-Deoxyloganetic alcohol <=> Iridotrial. Reaction R12253: 7-Deoxyloganetic alcohol + [Reduced NADPH---hemoprotein reductase] + Oxygen <=> Iridotrial + [Oxidized NADPH---hemoprotein reductase] + 2 H2O [EC 1.14.14.161]. Catalysed by nepetalactol monooxygenase (CYP76A26, K20618).
Iridotrial <=> 7-Deoxyloganetate. Reaction R12182: Iridotrial + [Reduced NADPH---hemoprotein reductase] + Oxygen <=> 7-Deoxyloganetate + [Oxidized NADPH---hemoprotein reductase] + H2O [EC 1.14.14.161]. Catalysed by nepetalactol monooxygenase (CYP76A26, K20618).
7-Deoxyloganetate <=> 7-Deoxyloganate. Reaction R10834: UDP-glucose + 7-Deoxyloganetate <=> UDP + 7-Deoxyloganate [EC 2.4.1.323]. Catalysed by 7-deoxyloganetic acid glucosyltransferase (UGT8, UGT709C2, K21373).
7-Deoxyloganate <=> Loganate. Reaction R05832: 7-Deoxyloganate + [Reduced NADPH---hemoprotein reductase] + Oxygen <=> Loganate + [Oxidized NADPH---hemoprotein reductase] + H2O [EC 1.14.14.85]. Catalysed by 7-deoxyloganate 7-hydroxylase (CYP72A224, K23276).
Loganate <=> Loganin. Reaction R03554: S-Adenosyl-L-methionine + Loganate <=> S-Adenosyl-L-homocysteine + Loganin [EC 2.1.1.50]. Catalysed by loganate O-methyltransferase (LAMT, K28464).
Loganin <=> Secologanin. Reaction R03555: Loganin + [Reduced NADPH---hemoprotein reductase] + Oxygen <=> Secologanin + [Oxidized NADPH---hemoprotein reductase] + 2 H2O [EC 1.14.19.62]. Catalysed by secologanin synthase (CYP72A1, K13400).
Loganate <=> Secologanate. Reaction R05833: Loganate + [Reduced NADPH---hemoprotein reductase] + Oxygen <=> Secologanate + [Oxidized NADPH---hemoprotein reductase] + 2 H2O [EC 1.14.19.62]. Catalysed by secologanin synthase (CYP72A1, K13400).
Secologanate <=> Secologanin. Reaction R05834: S-Adenosyl-L-methionine + Secologanate <=> S-Adenosyl-L-homocysteine + Secologanin [EC 2.1.1.50]. Catalysed by loganate O-methyltransferase (LAMT, K28464).
Reaction R05898: Loganate <=> 10-Deoxygeniposidic acid.
Reaction R05899: 10-Deoxygeniposidic acid <=> Geniposidic acid.
Reaction R05900: Geniposidic acid <=> Asperuloside.
(6E)-8-Oxogeranial <=> (S)-8-Oxocitronellyl enol. Reaction R12518: (6E)-8-Oxogeranial + NADPH + H+ <=> (S)-8-Oxocitronellyl enol + NADP+ [EC 1.3.1.122]. Catalysed by (S)-8-oxocitronellyl enol synthase (CrISY, K20144).
Reaction R09708: Geraniol <=> (+)-Linalool [EC 5.4.4.4]. Enzyme: geraniol isomerase.
Reaction R08397: Geranyl diphosphate <=> beta-Citronellol.
beta-Citronellol <=> (R)-(+)-Citronellal. Reaction R10125: beta-Citronellol + NAD+ <=> (R)-(+)-Citronellal + NADH + H+ [EC 1.1.1.-]. Catalysed by citronellol/citronellal dehydrogenase (atuB, K13774); citronellol/citronellal dehydrogenase (atuG, K13775).
Reaction R08399: Geranyl diphosphate <=> (R)-(+)-Citronellal.
Geranyl diphosphate <=> all-trans-Nonaprenyl diphosphate. Reaction R09250: Geranyl diphosphate + 7 Isopentenyl diphosphate <=> all-trans-Nonaprenyl diphosphate + 7 Diphosphate [EC 2.5.1.84]. Catalysed by all-trans-nonaprenyl-diphosphate synthase (SPS, sds, K05356).
Geranyl diphosphate <=> (+)-3-Carene. Reaction R09963: Geranyl diphosphate <=> (+)-3-Carene + Diphosphate [EC 4.2.3.107]. Catalysed by (+)-car-3-ene synthase (K21938).
Geranyl diphosphate <=> (+)-Camphene. Reaction R09971: Geranyl diphosphate <=> (+)-Camphene + Diphosphate [EC 4.2.3.116]. Enzyme: (+)-camphene synthase.
Geranyl diphosphate <=> Geranyl phosphate. Reaction R11551: Geranyl diphosphate + H2O <=> Geranyl phosphate + Orthophosphate [EC 3.6.1.68]. Catalysed by geranyl diphosphate phosphohydrolase (NUDX1, K20986).
Links Geranyl phosphate and Geraniol. Reaction R11552: Geranyl phosphate + H2O <=> Geraniol + Orthophosphate.
Liquiritigenin <=> 6,7,4'-Trihydroxyflavanone. Reaction R07711: Liquiritigenin + NADPH + H+ + Oxygen <=> 6,7,4'-Trihydroxyflavanone + NADP+ + H2O [EC 1.14.13.-]. Catalysed by flavonoid 6-hydroxylase (CYP71D9, F6H, K13267).
6,7,4'-Trihydroxyflavanone <=> 2,6,7,4'-Tetrahydroxyisoflavanone. Reaction R07715: 6,7,4'-Trihydroxyflavanone + Oxygen + [Reduced NADPH---hemoprotein reductase] <=> 2,6,7,4'-Tetrahydroxyisoflavanone + H2O + [Oxidized NADPH---hemoprotein reductase] [EC 1.14.14.87]. Catalysed by 2-hydroxyisoflavanone synthase (CYP93C, K13257).
Reaction R07716: 2,6,7,4'-Tetrahydroxyisoflavanone <=> 4',6,7-Trihydroxyisoflavone.
Reaction R07717: 4',6,7-Trihydroxyisoflavone <=> Glycitein.
Genistein <=> Biochanin A. Reaction R02931: S-Adenosyl-L-methionine + Genistein <=> S-Adenosyl-L-homocysteine + Biochanin A [EC 2.1.1.46, 2.1.1.212]. Catalysed by 2,7,4'-trihydroxyisoflavanone 4'-O-methyltransferase / isoflavone 4'-O-methyltransferase (HI4OMT, K13259).
Reaction R07840: delta-Carotene <=> epsilon-Carotene [EC 5.5.1.18]. Catalysed by lycopene epsilon-cyclase (lcyE, crtL2, K06444).
Reaction R10282: beta-Carotene <=> 9-cis-beta-Carotene [EC 5.2.1.14]. Catalysed by beta-carotene isomerase (DWARF27, K17911).
9-cis-beta-Carotene <=> 9-cis-10'-Apo-beta-carotenal. Reaction R10557: 9-cis-beta-Carotene + Oxygen <=> 9-cis-10'-Apo-beta-carotenal + beta-Ionone [EC 1.13.11.68]. Catalysed by 9-cis-beta-carotene 9',10'-cleaving dioxygenase (CCD7, K17912).
9-cis-10'-Apo-beta-carotenal <=> Carlactone. Reaction R10558: 9-cis-10'-Apo-beta-carotenal + 2 Oxygen <=> Carlactone + (2E,4E,6E)-7-Hydroxy-4-methylhepta-2,4,6-trienal [EC 1.13.11.69]. Catalysed by carlactone synthase / all-trans-10'-apo-beta-carotenal 13,14-cleaving dioxygenase (CCD8, K17913).
Reaction R12179: beta-Carotene <=> Echinenone. Catalysed by beta-carotene ketolase (CrtO type) (crtO, K02292).
Links Echinenone and 3'-Hydroxyechinenone. Reaction R07561: Echinenone + 2 Reduced ferredoxin + H+ + Oxygen <=> 3'-Hydroxyechinenone + 2 Oxidized ferredoxin + H2O [EC 1.14.15.24, 1.14.13.-]. Catalysed by beta-carotene hydroxylase (crtR, K02294); beta-carotene 3-hydroxylase (crtZ, K15746); beta-carotene 4-ketolase/3-hydroxylase (CRTS, ASY, K23037).
Links 3'-Hydroxyechinenone and Phoenicoxanthin. Reaction R07566: 3'-Hydroxyechinenone + 2 Reduced acceptor + 2 Oxygen <=> Phoenicoxanthin + 2 Acceptor + 3 H2O [EC 1.14.99.64]. Catalysed by beta-carotene/zeaxanthin 4-ketolase (crtW, BKT, K09836).
Links 3'-Hydroxyechinenone and Adonixanthin. Reaction R07569: 3'-Hydroxyechinenone + 2 Reduced ferredoxin + H+ + Oxygen <=> Adonixanthin + 2 Oxidized ferredoxin + H2O [EC 1.14.15.24]. Catalysed by beta-carotene 3-hydroxylase (crtZ, K15746); beta-carotene 4-ketolase/3-hydroxylase (CRTS, ASY, K23037).
Adonixanthin <=> Astaxanthin. Reaction R07573: Adonixanthin + 2 Reduced acceptor + 2 Oxygen <=> Astaxanthin + 2 Acceptor + 3 H2O [EC 1.14.99.64]. Catalysed by beta-carotene/zeaxanthin 4-ketolase (crtW, BKT, K09836).
Echinenone <=> 3-Hydroxyechinenone. Reaction R07562: Echinenone + 2 Reduced ferredoxin + H+ + Oxygen <=> 3-Hydroxyechinenone + 2 Oxidized ferredoxin + H2O [EC 1.14.15.24]. Catalysed by beta-carotene 3-hydroxylase (crtZ, K15746); beta-carotene 4-ketolase/3-hydroxylase (CRTS, ASY, K23037).
3-Hydroxyechinenone <=> Phoenicoxanthin. Reaction R07567: 3-Hydroxyechinenone + 2 Reduced acceptor + 2 Oxygen <=> Phoenicoxanthin + 2 Acceptor + 3 H2O [EC 1.14.99.63]. Catalysed by beta-carotene/zeaxanthin 4-ketolase (crtW, BKT, K09836); beta-carotene 4-ketolase/3-hydroxylase (CRTS, ASY, K23037).
3-Hydroxyechinenone <=> Adonixanthin. Reaction R07570: 3-Hydroxyechinenone + 2 Reduced ferredoxin + H+ + Oxygen <=> Adonixanthin + 2 Oxidized ferredoxin + H2O [EC 1.14.15.24]. Catalysed by beta-carotene 3-hydroxylase (crtZ, K15746); beta-carotene 4-ketolase/3-hydroxylase (CRTS, ASY, K23037).
Reaction R12180: Echinenone <=> Canthaxanthin. Catalysed by beta-carotene ketolase (CrtO type) (crtO, K02292).
Reaction R06948: Violaxanthin <=> Neoxanthin [EC 5.3.99.9]. Catalysed by neoxanthin synthase (NSY, K14594).
Reaction R06949: Neoxanthin <=> 9'-cis-Neoxanthin.
Reaction R06950: Violaxanthin <=> 9-cis-Violaxanthin.
Reaction R07320: Violaxanthin <=> Capsorubin [EC 5.3.99.8]. Catalysed by capsanthin/capsorubin synthase (CCS1, K14593).
Reaction R07321: Antheraxanthin <=> Capsanthin [EC 5.3.99.8]. Catalysed by capsanthin/capsorubin synthase (CCS1, K14593).
